Organism: Methylobacterium radiotolerans (strain ATCC 27329 / DSM 1819 / JCM 2831 / NBRC 15690 / NCIMB 10815 / 0-1)

Member: Coenzyme PQQ synthesis protein A, gene pqqA (Mrad2831_0519), UniProt B1LV85
  Function: Required for coenzyme pyrroloquinoline quinone (PQQ) biosynthesis. PQQ is probably formed by cross-linking a specific glutamate to a specific tyrosine residue and excising these residues from the peptide.
  Evidence for the pathway: by sequence model
Member: Coenzyme PQQ synthesis protein B, gene pqqB (Mrad2831_0518), UniProt B1LUE9
  Function: May be involved in the transport of PQQ or its precursor to the periplasm.
  Evidence for the pathway: by sequence model
Member: PqqA peptide cyclase, gene pqqE (Mrad2831_0516), UniProt B1LUE7, EC 1.21.98.4
  [PQQ precursor protein] + S-adenosyl-L-methionine = E-Y cross-linked-[PQQ precursor protein] + 5'-deoxyadenosine + L-methionine + H(+) [RHEA:56836]
  Cofactors: [4Fe-4S] cluster
  Function: Catalyzes the cross-linking of a glutamate residue and a tyrosine residue in the PqqA protein as part of the biosynthesis of pyrroloquinoline quinone (PQQ).
  Evidence for the pathway: by sequence model

Pathway: pyrroloquinoline quinone biosynthesis (cofactor biosynthesis) in Methylobacterium radiotolerans (strain ATCC 27329 / DSM 1819 / JCM 2831 / NBRC 15690 / NCIMB 10815 / 0-1).
